Ligand: galanin
Type: peptide

Targets:
GAL1 receptor [Galr1] (agonist, full agonist; pKi 9.3-10.3; mouse; PMID 9271210, 9832122)
GAL1 receptor [Galr1] (agonist, full agonist; pEC50 9.8; rat; PMID 10601261)
GAL1 receptor [Galr1] (agonist, full agonist; pIC50 8.8-10.0; rat; PMID 10601261, 20880399)
GAL1 receptor [Galr1] (agonist, full agonist; pKi 9.0-10.1; rat; PMID 9722565, 9281594, 8562318, 9405385, 9742938)
GAL1 receptor [GALR1] (agonist, full agonist; pIC50 9.9; human; PMID 9685625)
GAL1 receptor [GALR1] (agonist, full agonist; pKi 8.8-10.1; human; PMID 9880084, 7524088, 19467704, 21333705, 15944002)
GAL2 receptor [Galr2] (agonist, full agonist; pKi 8.2-9.2; rat; PMID 9722565, 9281594, 9405385, 9742938, 9832122, 15944002)
GAL2 receptor [Galr2] (agonist, full agonist; pKi 8.4; mouse; PMID 9832122)
GAL2 receptor [GALR2] (agonist, full agonist; pIC50 7.9-9.1; human; PMID 9880084, 9685625)
GAL2 receptor [Galr2] (agonist, full agonist; pEC50 8.3; rat; PMID 10601261)
GAL2 receptor [GALR2] (agonist, full agonist; pKi 8.5-8.8; human; PMID 9880084, 19467704, 21333705, 9480833)
GAL2 receptor [GALR2] (agonist, full agonist; pIC50 9.5; human; PMID 9685625)
GAL2 receptor [Galr2] (agonist, full agonist; pIC50 8.7-9.3; rat; PMID 10601261, 9427506, 20880399)
GAL3 receptor [Galr3] (agonist, full agonist; pIC50 7.0; rat; PMID 20880399)
GAL3 receptor [GALR3] (agonist, full agonist; pKi 7.9-8.3; human; PMID 9722565, 9880084, 19467704, 21333705)
GAL3 receptor [Galr3] (agonist, partial agonist; pKi 8.1-8.8; rat; PMID 9722565, 9405385, 9742938, 15944002)